Olfr631 (MGI:MGI:3030465)
GO-CAM causal activity model. Organism: Mus musculus.

Annotated activities:
- Or51m1 acts causally upstream of or within G protein-coupled receptor signaling pathway [sequence alignment: PMID 14611657]
- Or51m1 acts causally upstream of or within sensory perception of smell [sequence alignment: PMID 14611657]
- Or51m1 has olfactory receptor activity [sequence alignment: PMID 14611657]
Other statements:
- Or51m1 (located in membrane) [sequence alignment: PMID 14611657]